pulcherrimin biosynthesis

Organism: Bacillus subtilis 168
Source: BsubCyc 2.6

Identifier: PWY8J2-20
Pathway class: Secondary Metabolite Biosynthesis
Evidence: computational, experimental
References: PMID 4968608

Summary:
Pulcherrimin was first identified as a red pigment produced by the yeast Candida pulcherrima (also known as Torula pulcherrima or Torula rubefaciens [PMID 16559644] and later renamed Metschnikowia pulcherrima) when it is grown on media containing iron salts [PMID 16589308]. Pulcherrimin is a ferric complex of pulcherriminic acid. Oxygen is required for pulcherrimin formation.

It was noted early that pulcherrimin can also be produced by spore-forming bacteria, including Bacillus subtilis [PMID 16589308], and the requirement for oxygen was confirmed [PMID 4968608]. Pathways for the biosynthesis of pulcherriminic acid were investigated [PMID 5837792, 4204912].

The enzymes involved in the synthesis of pulcherriminic acid have only recently been identified. A cyclodipeptide synthase utilizes charged tRNAs as the source of amino acids for generating the cyclo-L-Leu-L-Leu cyclic dipeptide intermediate [PMID 19430487]. This compound is then oxidized by the cytochrome P450-family enzyme CypX [PMID 20690619].

Steps:
1. 2 L-leucyl-[tRNALeu] => cyclo(L-leucyl-L-leucyl) + 2 tRNALeu + 2 H+ (EC 2.3.2.22; RXN8J2-80)
   enzyme: cyclodipeptide synthase, encoded by yvmC (BSU35070); evidence: experimental, PMID 19430487
2. cyclo(L-leucyl-L-leucyl) + 6 reduced ferredoxin + 3 oxygen => pulcherriminic acid + 6 oxidized ferredoxin [iron-sulfur] cluster + 4 H2O (EC 1.14.15.13; RXN-14312)
   enzyme: cyclo-L-leucyl-L-leucyl dipeptide oxidase, encoded by cypX (BSU35060); evidence: experimental, PMID 20690619. Note: Dissociation constants for a number of different cyclic dipeptides and substrate analogs have been measured [PMID 20690619].
3. pulcherriminic acid + 2 Fe3+ => pulcherrimin (RXN-14311; spontaneous)

Genes (10): pchC, cypX, trnJ-Leu2, trnS-Leu1, trnB-Leu2, trnJ-Leu1, leuTB, trnB-Leu1, leuTA, trnS-Leu2
